EC 2.6.1.B20: 7-cyano-7-deazaguanine-containing tRNA lyase (BRENDA)

Yokogawa, T.; Nomura, Y.; Yasuda, A.; Ogino, H.; Hiura, K.; Nakada, S.; Oka, N.; Ando, K.; Kawamura, T.; Hirata, A.; Hori, H.; Ohno, S. Identification of a radical SAM enzyme involved in the synthesis of archaeosine (2019), Nat. Chem. Biol., 15, 1148-1155 .
Organisms: Methanosarcina acetivorans, Methanosarcina acetivorans ATCC 35395, Methanosarcina acetivorans DSM 2834, Methanosarcina acetivorans JCM 12185, Thermococcus kodakarensis, Thermococcus kodakarensis ATCC BAA-918, Thermococcus kodakarensis JCM 12380
Protein: MA_4513 (Q8THK1) (ArcS subunit beta) [Methanosarcina acetivorans, Methanosarcina acetivorans ATCC 35395, Methanosarcina acetivorans DSM 2834, Methanosarcina acetivorans JCM 12185]; TK1135 (Q5JE80) (ArcS subunit beta) [Thermococcus kodakarensis, Thermococcus kodakarensis ATCC BAA-918, Thermococcus kodakarensis JCM 12380]
Reaction and mechanism: 7-N-[(5S)-5-amino-5-carboxypentyl]formamidino-7-deazaguanosine15 in tRNA + S-adenosyl-L-methionine = 5'-deoxyadenosine + archaeosine15 in tRNA + 2 H+ + L-1-piperideine-6-carboxylate + L-methionine (reaction mechanism of RaSEA, overview) [Thermococcus kodakarensis, Methanosarcina acetivorans]
Natural substrates and products: 7-N-[(5S)-5-amino-5-carboxypentyl]formamidino-7-deazaguanosine15 in tRNA + S-adenosyl-L-methionine -> 5'-deoxyadenosine + archaeosine15 in tRNA + 2 H+ + L-1-piperideine-6-carboxylate + L-methionine (reaction of subunit beta) [Thermococcus kodakarensis, Methanosarcina acetivorans, Methanosarcina acetivorans ATCC 35395, Thermococcus kodakarensis JCM 12380, Methanosarcina acetivorans DSM 2834, Methanosarcina acetivorans JCM 12185, Thermococcus kodakarensis ATCC BAA-918]
Substrates and products: 7-N-[(5S)-5-amino-5-carboxypentyl]formamidino-7-deazaguanosine15 in tRNA + S-adenosyl-L-methionine -> 5'-deoxyadenosine + archaeosine15 in tRNA + 2 H+ + L-1-piperideine-6-carboxylate + L-methionine (reaction of subunit beta. G+ is successfully synthesized in recombinant Escherichia coli cells by MaArcTGT and the MaArcS-MaRaSEA complex) [Methanosarcina acetivorans, Methanosarcina acetivorans ATCC 35395, Methanosarcina acetivorans DSM 2834, Methanosarcina acetivorans JCM 12185]
Cofactors: S-adenosyl-L-methionine (subunit B is a SAM radical enzyme) [Thermococcus kodakarensis, Methanosarcina acetivorans]; [4Fe-4S] cluster [Methanosarcina acetivorans]
Metals and ions: Fe2+ (in the [4Fe-4S] cluster) [Methanosarcina acetivorans]
Function: evolution (the hyperthermophilic euryarchaeon Thermococcus kodakarensis lacks an arcTGT orthologue) [Thermococcus kodakarensis, Methanosarcina acetivorans]; malfunction (in a TK1135 disruption strain (DELTATK1135), the G+ peak disappears from the tRNA fraction and a small q0kN peak is observed) [Thermococcus kodakarensis, Methanosarcina acetivorans]; metabolism (archaeosine biosynthesis pathway, overview) [Thermococcus kodakarensis, Methanosarcina acetivorans]; the archaeosine synthases from Thermococcus kodakarensis is composed of ArcS (subunit alpha) and the radical SAM enzyme TkRaSEA (q0kN-tRNA lyase, subunit beta) both forming a robust complex, but the interaction between TkRaSEA and Thermoplasma acidophilum ArcS is considerably weaker. Interaction analysis, overview [Thermococcus kodakarensis]; the archaeosine synthases from Thermococcus kodakarensis is composed of ArcS (subunit alpha) and the radical SAM enzyme TkRaSEA (q0kN-tRNA lyase, subunit beta) both forming a robust complex, but the interaction between TkRaSEA and Thermoplasma acidophilum ArcS is considerably weaker. Interaction analysis, overview. Residues C51, C59 and C62 in the conserved CX3CX2C motif of radical SAM enzyme MaRaSEA are involved in G+ formation and coordinate iron atoms of the [4Fe-4S] cluster in MaRaSEA [Methanosarcina acetivorans]; physiological function (archaeosine (G+), 7-formamidino-7-deazaguanosine, is an archaea-specific modified nucleoside found at the 15th position of tRNAs. In Euryarchaeota, 7-cyano-7-deazaguanine (preQ0)-containing tRNA (q0N-tRNA), synthesized by archaeal tRNA-guanine transglycosylase (ArcTGT), is converted to G+-containing tRNA (G+-tRNA) by the paralogue of ArcTGT, ArcS. Several euryarchaeal ArcSs have lysine transfer activity to q0N-tRNA to form q0kN-tRNA, which has a preQ0 lysine adduct as a base. ArcS forms a robust complex with a radical S-adenosylmethionine (SAM) enzyme named RaSEA. The ArcS-RaSEA complex anaerobically converts q0N-tRNA to G+-tRNA in the presence of SAM and lysine via q0kN-tRNA. It is proposed that ArcS and RaSEA should be considered an archaeosine synthase alpha-subunit (lysine transferase) and beta-subunit (q0kN-tRNA lyase), respectively. The TK1135 product is involved in G+ biosynthesis and q0kN is an intermediate in the synthesis of G+) [Thermococcus kodakarensis, Methanosarcina acetivorans]
Variants: C51A (site-directed mutagenesis of a residue from the radical SAM enzymes' conserved CX3CX2C motif. No T1 fragment containing G+ is detected, but signals of U(s4U)AACAAA(q0kN)CGp are observed in the T1 fragments of tRNACys from C51A-expressing cells) [Methanosarcina acetivorans]; C59A (site-directed mutagenesis of a residue from the radical SAM enzymes' conserved CX3CX2C motif. No T1 fragment containing G+ is detected, but signals of U(s4U)AACAAA(q0kN)CGp are observed in the T1 fragments of tRNACys from C59A-expressing cells) [Methanosarcina acetivorans]; C62A (site-directed mutagenesis of a residue from the radical SAM enzymes' conserved CX3CX2C motif. No T1 fragment containing G+ is detected, but signals of U(s4U)AACAAA(q0kN)CGp are observed in the T1 fragments of tRNACys from C62A-expressing cells) [Methanosarcina acetivorans]; construction of a TK1135 disruption strain (DELTATK1135). The G+ peak disappears from the tRNA fraction of strain DELTATK1135 and a small q0kN peak is observed [Thermococcus kodakarensis]
Cloning: recombinant coexpression of His-tagged TaArcS and His-tagged TkRaSEA in Escherichia coli [Thermococcus kodakarensis]; recombinant coexpression of His-tagged wild-type and mutant enzymes in Escherichia coli strain ER2566 [Methanosarcina acetivorans]
Purification: copurification of recombinant His-tagged TaArcS and His-tagged TkRaSEA from Escherichia coli by nickel affinity chromatography [Thermococcus kodakarensis]; copurification of recombinant His-tagged wild-type and mutant enzyme complexes from Escherichia coli by nickel affinity chromatography [Methanosarcina acetivorans]
Names used: archaeosine synthase subunit beta [Thermococcus kodakarensis, Methanosarcina acetivorans]; MaRaSEA [Methanosarcina acetivorans]; MA_4513 [Methanosarcina acetivorans]; q0kN-tRNA lyase [Thermococcus kodakarensis, Methanosarcina acetivorans]; RaSEA [Thermococcus kodakarensis, Methanosarcina acetivorans]; TK1135 (locus name of subunit beta) [Thermococcus kodakarensis]; TkRaSEA [Thermococcus kodakarensis]